Quercetin (part 5 of 11)
Rattus norvegicus, Comparative Toxicogenomics Database, MeSH D011794

- Quercetin inhibits the reaction [Doxorubicin results in increased expression of NOS2 protein] (PMID 25411067)
- Quercetin inhibits the reaction [geldanamycin results in decreased expression of NOS2 mRNA] (PMID 11835313)
- Quercetin inhibits the reaction [Glucose results in increased expression of NOS2 mRNA] (PMID 23770986)
- Quercetin inhibits the reaction [Glucose results in increased expression of NOS2 protein] (PMID 23770986)
- Quercetin inhibits the reaction [Hydrochloric Acid results in increased expression of NOS2 protein] (PMID 24122261)
- Quercetin inhibits the reaction [[Lipopolysaccharides co-treated with Tetradecanoylphorbol Acetate] results in increased expression of NOS2 protein] (PMID 14700523, 16647178)
- Quercetin inhibits the reaction [Lipopolysaccharides results in increased expression of NOS2 protein] (PMID 22685622, 9581680)
- Quercetin inhibits the reaction [Monocrotaline results in increased expression of NOS2 mRNA] (PMID 25460361)
- Quercetin inhibits the reaction [Palmitic Acid results in increased expression of NOS2 mRNA] (PMID 22713545)
- Quercetin inhibits the reaction [Streptozocin results in increased expression of NOS2 protein] (PMID 16177186, 26690102)
- Quercetin inhibits the reaction [tanespimycin results in decreased expression of NOS2 mRNA] (PMID 11835313)
- [chelerythrine co-treated with tyrphostin 47] inhibits the reaction [Quercetin results in increased expression of NOS3 protein] (PMID 22557973)
- Quercetin inhibits the reaction [Monocrotaline results in decreased expression of NOS3 mRNA] (PMID 25460361)
- Quercetin promotes the reaction [Cadmium results in increased expression of NOS3 mRNA] (PMID 16226777)
- Quercetin promotes the reaction [Cadmium results in increased expression of NOS3 protein] (PMID 16226777)
- Quercetin inhibits the reaction [Oxygen deficiency results in increased expression of NOTCH4 mRNA] (PMID 26476374)
- Quercetin inhibits the reaction [Doxorubicin results in increased expression of NOX1 mRNA] (PMID 24902966)
- Quercetin inhibits the reaction [Levetiracetam results in decreased expression of NOX1 protein] (PMID 37098359)
- Quercetin inhibits the reaction [Vincristine results in decreased activity of NQO1 protein] (PMID 33038355)
- Quercetin inhibits the reaction [Glucose results in increased expression of NR1H3 protein] (PMID 23647015)
- Quercetin inhibits the reaction [Streptozocin results in increased expression of NR1H3 mRNA] (PMID 23647015)
- Quercetin inhibits the reaction [Streptozocin results in increased expression of NR1H3 protein] (PMID 23647015)
- Quercetin inhibits the reaction [Fenitrothion results in decreased expression of NR5A1 mRNA] (PMID 26264430)
- Quercetin inhibits the reaction [Zinc Oxide analog results in decreased expression of NR5A1 mRNA] (PMID 27111109)
- Quercetin inhibits the reaction [aluminum lactate results in decreased expression of NRF1 mRNA] (PMID 26493151)
- Quercetin inhibits the reaction [aluminum lactate results in decreased expression of NRF1 protein] (PMID 26493151)
- Quercetin inhibits the reaction [Atorvastatin affects the expression of NRF1 mRNA] (PMID 21775390)
- Quercetin inhibits the reaction [Oxygen deficiency results in increased expression of NTRK1 mRNA] (PMID 26476374)
- Quercetin inhibits the reaction [Oxygen deficiency results in increased phosphorylation of NTRK1 protein] (PMID 26476374)
- Quercetin inhibits the reaction [Oxygen deficiency results in decreased expression of NUCB2 mRNA] (PMID 26476374)
- Quercetin inhibits the reaction [[Warfarin co-treated with Vitamin K] results in increased expression of NUMB mRNA] (PMID 23117658)
- Quercetin inhibits the reaction [Indomethacin results in decreased expression of OCLN mRNA] (PMID 33276066)
- Quercetin inhibits the reaction [Indomethacin results in decreased expression of OCLN protein] (PMID 33276066)
- Quercetin affects the reaction [Dehydroepiandrosterone results in increased expression of OLR1 protein] (PMID 27634381)
- Quercetin inhibits the reaction [Dehydroepiandrosterone results in increased expression of OLR1 mRNA] (PMID 27634381)
- Quercetin inhibits the reaction [PRL protein results in increased activity of OTC protein] (PMID 3097147)
- Quercetin inhibits the reaction [Tetradecanoylphorbol Acetate results in increased activity of OTC protein] (PMID 3097147)
- Quercetin inhibits the reaction [aluminum lactate results in decreased expression of PARK7 protein] (PMID 26493151)
- Quercetin inhibits the reaction [Doxorubicin results in increased cleavage of PARP1 protein] (PMID 24902966)
- Quercetin inhibits the reaction [estradiol 3-benzoate results in increased cleavage of PARP1 protein] (PMID 24316378)
- Quercetin inhibits the reaction [Glucose results in increased cleavage of PARP1 protein] (PMID 22524206)
- Quercetin inhibits the reaction [Hydrogen Peroxide results in increased cleavage of PARP1 protein] (PMID 14505808)
- [Estradiol co-treated with Quercetin] results in increased expression of PCNA protein (PMID 20600213)
- Quercetin inhibits the reaction [Ethanol results in increased expression of PCNA protein] (PMID 18506933)
- Quercetin inhibits the reaction [[Methylnitrosourea co-treated with Testosterone] results in increased expression of PCNA protein] (PMID 25164625)
- Quercetin inhibits the reaction [Oxygen deficiency results in increased expression of PDGFRA mRNA] (PMID 26476374)
- Quercetin inhibits the reaction [[Methylnitrosourea co-treated with Testosterone] results in increased phosphorylation of PDPK1 protein] (PMID 25164625)
- Quercetin inhibits the reaction [Fructose results in increased expression of PDX1 protein] (PMID 23533474)
- Quercetin inhibits the reaction [Air Pollutants, Occupational results in increased phosphorylation of PIK3R1 protein] (PMID 37467934)
- Quercetin inhibits the reaction [Oxygen deficiency results in increased expression of PIK3R1 mRNA] (PMID 26476374)
- Quercetin inhibits the reaction [Air Pollutants, Occupational results in increased phosphorylation of PIK3R2 protein] (PMID 37467934)
- Quercetin inhibits the reaction [Air Pollutants, Occupational results in increased phosphorylation of PIK3R3 protein] (PMID 37467934)
- Quercetin inhibits the reaction [Fenitrothion results in decreased expression of PON1 mRNA] (PMID 33439051)
- Quercetin inhibits the reaction [Fructose results in decreased expression of PPARA protein] (PMID 22426011)
- Quercetin inhibits the reaction [Glucose results in decreased expression of PPARA protein] (PMID 23647015)
- Quercetin inhibits the reaction [Streptozocin results in decreased expression of PPARA mRNA] (PMID 23647015)
- Quercetin inhibits the reaction [Streptozocin results in decreased expression of PPARA protein] (PMID 23647015)
- [Dietary Fats co-treated with Quercetin] affects the expression of PPARG mRNA (PMID 20580672)
- Quercetin inhibits the reaction [Air Pollutants, Occupational results in decreased expression of PPARG mRNA] (PMID 37467934)
- Quercetin inhibits the reaction [[Streptozocin co-treated with Niacinamide] results in decreased expression of PPARG protein] (PMID 37566541)
- Quercetin inhibits the reaction [aluminum lactate results in decreased expression of PPARGC1A mRNA] (PMID 26493151)
- Quercetin inhibits the reaction [aluminum lactate results in decreased expression of PPARGC1A protein] (PMID 26493151)
- Quercetin inhibits the reaction [Vincristine results in decreased expression of PPARGC1A protein] (PMID 36808657)
- Quercetin inhibits the reaction [Atorvastatin affects the expression of PPARGC1B mRNA] (PMID 21775390)
- crocin promotes the reaction [Quercetin inhibits the reaction [Blood Glucose results in increased phosphorylation of PRKAB1 protein]] (PMID 33021114)
- Quercetin promotes the reaction [crocin inhibits the reaction [Blood Glucose results in increased phosphorylation of PRKAB1 protein]] (PMID 33021114)
- Quercetin inhibits the reaction [Cadmium Chloride results in decreased expression of PRKCB protein] (PMID 27389774)
- Quercetin inhibits the reaction [arsenite results in increased expression of PTGS2 protein] (PMID 20377179)
- Quercetin inhibits the reaction [Atrazine results in increased expression of PTGS2 mRNA] (PMID 22372587)
- Quercetin inhibits the reaction [Cadmium results in increased expression of PTGS2 protein] (PMID 16226777)
- Quercetin inhibits the reaction [Carrageenan results in increased expression of PTGS2 mRNA] (PMID 14654164)
- Quercetin inhibits the reaction [Cyclophosphamide results in increased expression of PTGS2 mRNA] (PMID 37419146)
- Quercetin inhibits the reaction [erastin results in increased expression of PTGS2 protein] (PMID 37230155)
- Quercetin inhibits the reaction [Glucose results in increased expression of PTGS2 mRNA] (PMID 23770986)
- Quercetin inhibits the reaction [Glucose results in increased expression of PTGS2 protein] (PMID 23770986)
- Quercetin inhibits the reaction [lead acetate results in increased expression of PTGS2 protein] (PMID 22728154)
- Quercetin promotes the reaction [erastin results in decreased expression of PTGS2 protein] (PMID 37230155)
- Quercetin inhibits the reaction [Fructose results in increased expression of PYCARD protein] (PMID 22426011)
- Quercetin inhibits the reaction [Glucose results in increased expression of PYCARD protein] (PMID 23647015)
- Quercetin inhibits the reaction [Streptozocin results in increased expression of PYCARD mRNA] (PMID 23647015)
- Quercetin inhibits the reaction [Streptozocin results in increased expression of PYCARD protein] (PMID 23647015)
- Quercetin inhibits the reaction [Doxorubicin results in decreased expression of RAD51 protein] (PMID 24902966)
- [Butyric Acid co-treated with Quercetin] results in decreased phosphorylation of RB1 protein (PMID 25070040)
- Quercetin inhibits the reaction [Atrazine results in increased expression of RELA protein] (PMID 23070809)
- Quercetin inhibits the reaction [Cyclophosphamide results in increased expression of RELA mRNA] (PMID 37419146)
- Quercetin inhibits the reaction [Dehydroepiandrosterone affects the localization of RELA protein] (PMID 27634381)
- Quercetin inhibits the reaction [Diethylhexyl Phthalate results in increased expression of RELA mRNA] (PMID 35510228)
- Quercetin inhibits the reaction [Fructose results in increased phosphorylation of RELA protein] (PMID 24491314)
- Quercetin inhibits the reaction [Glucose affects the localization of RELA protein] (PMID 20542118)
- Quercetin inhibits the reaction [Glucose results in increased expression of RELA mRNA] (PMID 23770986)
- Quercetin inhibits the reaction [Glucose results in increased expression of RELA protein] (PMID 23770986)
- Quercetin inhibits the reaction [lead acetate affects the localization of RELA protein] (PMID 22728154)
- Quercetin inhibits the reaction [Methotrexate results in increased expression of RELA protein] (PMID 39988050)
- Quercetin inhibits the reaction [[Vehicle Emissions results in increased abundance of Particulate Matter] which results in increased expression of RELA protein] (PMID 34751495)
- Quercetin inhibits the reaction [Oxygen deficiency results in increased expression of ROCK2 mRNA] (PMID 26476374)
- Quercetin inhibits the reaction [Monocrotaline results in increased phosphorylation of RPS6 protein] (PMID 25460361)
- Quercetin inhibits the reaction [arsenite results in increased phosphorylation of RPS6KB1 protein] (PMID 20377179)
- Quercetin inhibits the reaction [Oxygen deficiency results in decreased expression of RSPO3 mRNA] (PMID 26476374)
- Quercetin inhibits the reaction [Warfarin results in increased expression of RUNX1 mRNA] (PMID 23223575)
- 2-(2-amino-3-methoxyphenyl)-4H-1-benzopyran-4-one inhibits the reaction [Quercetin results in increased expression of RUNX2 mRNA] (PMID 26053266, 26136938)
- 4-(4-fluorophenyl)-2-(4-hydroxyphenyl)-5-(4-pyridyl)imidazole inhibits the reaction [Quercetin results in increased expression of RUNX2 mRNA] (PMID 26053266)
- [pyrazolanthrone co-treated with SB 203580 co-treated with 2-(2-amino-3-methoxyphenyl)-4H-1-benzopyran-4-one] inhibits the reaction [Quercetin results in increased expression of RUNX2 mRNA] (PMID 26136938)
- Quercetin affects the reaction [Hydrogen Peroxide affects the reaction [[beta-glycerophosphoric acid co-treated with Ascorbic Acid co-treated with Dexamethasone] affects the expression of RUNX2 mRNA]] (PMID 27028516)
- Quercetin inhibits the reaction [Air Pollutants, Occupational results in decreased expression of RUNX2 mRNA] (PMID 37467934)
- Quercetin inhibits the reaction [[Warfarin co-treated with Vitamin K] results in increased expression of RUNX2 mRNA] (PMID 23117658)
- Quercetin inhibits the reaction [Hydrochloric Acid results in increased expression of SCGB1A1 protein] (PMID 24122261)
- Quercetin inhibits the reaction [Sodium Chloride results in increased expression of SCNN1A mRNA] (PMID 14985096)
- Quercetin inhibits the reaction [Atrazine results in increased expression of SHBG mRNA] (PMID 22372587)
- Quercetin inhibits the reaction [Carbon Tetrachloride results in increased expression of SIRT1 protein] (PMID 28347707)
- Quercetin inhibits the reaction [Vincristine results in decreased expression of SIRT1 protein] (PMID 36808657)
- [Quercetin results in decreased activity of SLC16A1 protein] which results in decreased uptake of Sodium Oxybate (PMID 17108059)
- Quercetin inhibits the reaction [Fructose results in decreased expression of SLC22A1 mRNA] (PMID 19605544)
- Quercetin inhibits the reaction [Fructose results in decreased expression of SLC22A1 protein] (PMID 19605544)
- Quercetin inhibits the reaction [Fructose results in increased expression of SLC22A12 mRNA] (PMID 19605544)
- Quercetin inhibits the reaction [Fructose results in increased expression of SLC22A12 protein] (PMID 19605544)
- Quercetin inhibits the reaction [Fructose results in decreased expression of SLC22A2 mRNA] (PMID 19605544)
- Quercetin inhibits the reaction [Fructose results in decreased expression of SLC22A2 protein] (PMID 19605544)
- Quercetin inhibits the reaction [Fructose results in decreased expression of SLC22A5 protein] (PMID 22426011)
- Quercetin inhibits the reaction [Fructose results in decreased expression of SLC22A6 mRNA] (PMID 19605544)
- Quercetin inhibits the reaction [Fructose results in decreased expression of SLC22A6 protein] (PMID 19605544)
- [Dietary Fats co-treated with Streptozocin co-treated with Quercetin] affects the expression of SLC2A4 mRNA (PMID 21439094)
- Quercetin inhibits the reaction [Palmitic Acid results in decreased expression of SLC2A4 protein] (PMID 22713545)
- Quercetin inhibits the reaction [[Streptozocin co-treated with Niacinamide] results in decreased expression of SLC2A4 protein] (PMID 37566541)
- Quercetin inhibits the reaction [Fructose results in increased expression of SLC2A9 mRNA SNP] (PMID 19605544)
- Quercetin inhibits the reaction [Fructose results in increased expression of SLC2A9 protein SNP] (PMID 19605544)
- Quercetin inhibits the reaction [TSHB protein results in increased expression of SLC5A5 mRNA] (PMID 17962351)
- Quercetin inhibits the reaction [Sodium Nitrite results in increased expression of SMAD2 protein] (PMID 28000380)
- Quercetin inhibits the reaction [Oxygen deficiency results in increased expression of SMAD6 mRNA] (PMID 26476374)
- Quercetin inhibits the reaction [Oxygen deficiency results in increased expression of SMC4 mRNA] (PMID 26476374)
- Quercetin inhibits the reaction [[Methylnitrosourea co-treated with Testosterone] results in increased expression of SNAI1 mRNA] (PMID 25164625)
- Quercetin inhibits the reaction [[Methylnitrosourea co-treated with Testosterone] results in increased expression of SNAI2 mRNA] (PMID 25164625)
- Quercetin inhibits the reaction [Fructose results in increased expression of SOCS3 protein] (PMID 22426011, 23533474)
- [Chitosan analog co-treated with Quercetin] results in increased expression of SOD1 mRNA (PMID 27923682)
- Quercetin analog inhibits the reaction [Rotenone results in increased expression of SOD1 mRNA] (PMID 17079513)
- Quercetin inhibits the reaction [Atrazine results in decreased expression of SOD1 mRNA] (PMID 23070809)
- Quercetin inhibits the reaction [Atrazine results in increased expression of SOD1 mRNA] (PMID 23132811)
- Quercetin inhibits the reaction [Cyclophosphamide results in decreased activity of SOD1 protein] (PMID 35906875)
- Quercetin inhibits the reaction [difenoconazole results in decreased activity of SOD1 protein] (PMID 28679351)
- Quercetin inhibits the reaction [Doxorubicin results in decreased activity of SOD1 protein] (PMID 30636491)
- Quercetin inhibits the reaction [estradiol 3-benzoate results in decreased expression of SOD1 mRNA] (PMID 24316378)
- Quercetin inhibits the reaction [estradiol 3-benzoate results in decreased expression of SOD1 protein] (PMID 24316378)
- Quercetin inhibits the reaction [Fenitrothion results in decreased expression of SOD1 mRNA] (PMID 26264430)
- Quercetin inhibits the reaction [Levetiracetam results in decreased expression of SOD1 protein] (PMID 37098359)
- Quercetin inhibits the reaction [Rotenone results in decreased activity of SOD1 protein] (PMID 35337893)
- Quercetin inhibits the reaction [Rotenone results in increased expression of SOD1 mRNA] (PMID 17070561)
- Quercetin affects the reaction [Atorvastatin affects the expression of SOD2 mRNA] (PMID 21775390)
- Quercetin analog inhibits the reaction [Rotenone results in increased activity of SOD2 protein] (PMID 17079513)
- Quercetin analog inhibits the reaction [Rotenone results in increased expression of SOD2 mRNA] (PMID 17079513)
- Quercetin inhibits the reaction [aluminum lactate results in increased expression of SOD2 mRNA] (PMID 26944603)
- Quercetin inhibits the reaction [aluminum lactate results in increased expression of SOD2 protein] (PMID 26944603)
- Quercetin inhibits the reaction [Atrazine results in decreased expression of SOD2 mRNA] (PMID 23070809)
- Quercetin inhibits the reaction [Rotenone results in increased activity of SOD2 protein] (PMID 17070561)
- Quercetin inhibits the reaction [Rotenone results in increased expression of SOD2 mRNA] (PMID 17070561)
- Quercetin inhibits the reaction [Air Pollutants, Occupational results in decreased expression of SPARC mRNA] (PMID 37467934)
- 2-(2-amino-3-methoxyphenyl)-4H-1-benzopyran-4-one inhibits the reaction [Quercetin results in increased expression of SPP1 mRNA] (PMID 26053266)
- 4-(4-fluorophenyl)-2-(4-hydroxyphenyl)-5-(4-pyridyl)imidazole inhibits the reaction [Quercetin results in increased expression of SPP1 mRNA] (PMID 26053266)
- [Quercetin co-treated with Warfarin] results in increased expression of SPP1 mRNA (PMID 23223575)
- crocin promotes the reaction [Quercetin inhibits the reaction [Blood Glucose results in decreased expression of SQSTM1 protein]] (PMID 33021114)
- Quercetin inhibits the reaction [Blood Glucose results in decreased expression of SQSTM1 protein] (PMID 33021114)
- Quercetin inhibits the reaction [Cadmium results in increased expression of SQSTM1 protein] (PMID 32347499)
- Quercetin promotes the reaction [crocin inhibits the reaction [Blood Glucose results in decreased expression of SQSTM1 protein]] (PMID 33021114)
- Quercetin inhibits the reaction [Indomethacin results in increased phosphorylation of SRC protein] (PMID 33276066)
- Quercetin inhibits the reaction [Glucose results in increased expression of SREBF1 protein] (PMID 23647015)
- Quercetin inhibits the reaction [Streptozocin results in increased expression of SREBF1 mRNA] (PMID 23647015)
- Quercetin inhibits the reaction [Streptozocin results in increased expression of SREBF1 protein] (PMID 23647015)
- Quercetin inhibits the reaction [Glucose results in increased expression of SREBF2 protein] (PMID 23647015)
- Quercetin inhibits the reaction [Streptozocin results in increased expression of SREBF2 mRNA] (PMID 23647015)
- Quercetin inhibits the reaction [Streptozocin results in increased expression of SREBF2 protein] (PMID 23647015)
- Quercetin inhibits the reaction [[Atrazine co-treated with Bucladesine] results in increased expression of STAR mRNA] (PMID 23200735)
- Quercetin inhibits the reaction [Atrazine results in increased expression of STAR mRNA] (PMID 22372587, 23200735)
- Quercetin inhibits the reaction [cypermethrin results in increased expression of STAT3 mRNA] (PMID 35876585)
- Quercetin inhibits the reaction [Fructose results in decreased phosphorylation of STAT3 protein] (PMID 23533474)
- Quercetin inhibits the reaction [Fructose results in increased phosphorylation of STAT3 protein] (PMID 22426011)
- Quercetin inhibits the reaction [Vincristine results in increased expression of STAT3 protein] (PMID 36808657)
- Quercetin inhibits the reaction [Cadmium Chloride results in increased expression of SYNGAP1 protein] (PMID 37460789)
- [Warfarin co-treated with Vitamin K co-treated with Quercetin] results in increased expression of TAGLN mRNA (PMID 23117658)
- Quercetin inhibits the reaction [[Warfarin co-treated with Vitamin K] results in increased expression of TCF4 mRNA] (PMID 23117658)
- Quercetin inhibits the reaction [Warfarin results in increased expression of TCF4 mRNA] (PMID 23117658)
- Quercetin inhibits the reaction [Cyclophosphamide results in increased activity of TDO2 protein] (PMID 35906875)
- Quercetin inhibits the reaction [erastin results in increased expression of TF mRNA] (PMID 37230155)
- Quercetin inhibits the reaction [erastin results in increased expression of TF protein] (PMID 37230155)
- Quercetin inhibits the reaction [aluminum lactate results in decreased expression of TFAM mRNA] (PMID 26493151)
- Quercetin inhibits the reaction [aluminum lactate results in decreased expression of TFAM protein] (PMID 26493151)
- 2-(2-amino-3-methoxyphenyl)-4H-1-benzopyran-4-one inhibits the reaction [Quercetin results in increased expression of TGFB1 mRNA] (PMID 26136938)
- crocin promotes the reaction [Quercetin inhibits the reaction [Blood Glucose results in increased expression of TGFB1 protein]] (PMID 33021114)
- crocin promotes the reaction [Quercetin inhibits the reaction [[Streptozocin co-treated with Dietary Fats] results in increased expression of TGFB1 protein]] (PMID 33021114)
- Quercetin analog inhibits the reaction [sodium arsenite results in increased expression of TGFB1 protein] (PMID 20371363)
- Quercetin inhibits the reaction [Blood Glucose results in increased expression of TGFB1 protein] (PMID 33021114)
- Quercetin inhibits the reaction [Carbon Tetrachloride results in increased expression of TGFB1 mRNA] (PMID 22989100)
- Quercetin inhibits the reaction [Dimethylnitrosamine results in increased expression of TGFB1 protein] (PMID 12956909)
- Quercetin inhibits the reaction [Isoproterenol results in increased expression of TGFB1 mRNA] (PMID 24117263)
- Quercetin inhibits the reaction [Isoproterenol results in increased expression of TGFB1 protein] (PMID 24117263)
- Quercetin inhibits the reaction [Oxygen deficiency results in increased expression of TGFB1 mRNA] (PMID 26476374)
- Quercetin inhibits the reaction [[Streptozocin co-treated with Dietary Fats] results in increased expression of TGFB1 protein] (PMID 33021114, 34922902)
- Quercetin promotes the reaction [crocin inhibits the reaction [Blood Glucose results in increased expression of TGFB1 protein]] (PMID 33021114)
- Quercetin promotes the reaction [crocin inhibits the reaction [[Streptozocin co-treated with Dietary Fats] results in increased expression of TGFB1 protein]] (PMID 33021114)
- [Quercetin co-treated with Carbon Tetrachloride] results in increased expression of TGFB3 mRNA (PMID 22989100)
- Quercetin inhibits the reaction [[Warfarin co-treated with Vitamin K] results in increased expression of and results in increased activity of TGM2 protein] (PMID 23117658)
- Quercetin inhibits the reaction [Warfarin results in increased activity of TGM2 protein] (PMID 23117658)
- Quercetin inhibits the reaction [Rotenone results in decreased activity of TH protein] (PMID 35337893)
- Quercetin inhibits the reaction [Rotenone results in decreased expression of TH protein] (PMID 23357119)
- [Quercetin co-treated with Carbon Tetrachloride] results in increased expression of TIMP1 mRNA (PMID 22989100)
- Quercetin inhibits the reaction [Indomethacin results in decreased expression of TJP1 mRNA] (PMID 33276066)
- Quercetin inhibits the reaction [Indomethacin results in decreased expression of TJP1 protein] (PMID 33276066)
- Quercetin affects the reaction [Dehydroepiandrosterone results in increased expression of TLR4 protein] (PMID 27634381)
- Quercetin inhibits the reaction [Dehydroepiandrosterone results in increased expression of TLR4 mRNA] (PMID 27634381)
- Quercetin inhibits the reaction [Methotrexate results in increased expression of TLR4 protein] (PMID 39988050)
- [Dietary Fats co-treated with Streptozocin co-treated with Quercetin] affects the expression of TNF mRNA (PMID 21439094)
- Quercetin inhibits the reaction [Carbon Tetrachloride results in increased expression of TNF mRNA] (PMID 22989100)
- Quercetin inhibits the reaction [Carrageenan results in increased expression of TNF protein] (PMID 14654164)
- Quercetin inhibits the reaction [Ceruletide results in increased expression of TNF mRNA] (PMID 26873426)
- Quercetin inhibits the reaction [Cyclophosphamide results in increased expression of TNF protein] (PMID 37419146)
- Quercetin inhibits the reaction [cypermethrin results in increased expression of TNF mRNA] (PMID 35876585)
- Quercetin inhibits the reaction [Dehydroepiandrosterone results in increased expression of TNF protein] (PMID 27634381)
- Quercetin inhibits the reaction [Dietary Fats promotes the reaction [Ceruletide results in increased expression of TNF mRNA]] (PMID 26873426)
- Quercetin inhibits the reaction [Diethylhexyl Phthalate results in increased expression of TNF mRNA] (PMID 35510228)
- Quercetin inhibits the reaction [Doxorubicin results in increased expression of TNF mRNA] (PMID 25411067)
- Quercetin inhibits the reaction [Doxorubicin results in increased expression of TNF protein] (PMID 29474904)
- Quercetin inhibits the reaction [Fructose results in increased expression of TNF protein] (PMID 22426011)
- Quercetin inhibits the reaction [Glucose results in increased expression of TNF mRNA] (PMID 23770986)
- Quercetin inhibits the reaction [Glucose results in increased expression of TNF protein] (PMID 23770986)
- Quercetin inhibits the reaction [Isoproterenol results in increased expression of TNF protein] (PMID 27527349)
- Quercetin inhibits the reaction [lead acetate results in increased expression of TNF protein] (PMID 22728154)
- Quercetin inhibits the reaction [Levetiracetam results in increased activity of TNF protein] (PMID 37098359)
- Quercetin inhibits the reaction [lipopolysaccharide, E. coli O26-B6 results in increased expression of TNF protein] (PMID 25995762)
- Quercetin inhibits the reaction [lipopolysaccharide, Escherichia coli O111 B4 results in increased expression of TNF mRNA] (PMID 38246289)
- Quercetin inhibits the reaction [Lipopolysaccharides results in increased expression of and results in increased secretion of TNF protein] (PMID 9581680)
- Quercetin inhibits the reaction [manganese chloride results in increased expression of TNF protein] (PMID 28040552)
- Quercetin inhibits the reaction [Methotrexate results in increased expression of TNF protein] (PMID 39988050)
- Quercetin inhibits the reaction [Palmitic Acid results in increased expression of TNF mRNA] (PMID 22713545)
- Quercetin inhibits the reaction [Rotenone results in increased expression of TNF mRNA] (PMID 35337893)
- Quercetin inhibits the reaction [[Sincalide co-treated with Palmitic Acid] results in increased expression of TNF protein] (PMID 26873426)
